One subsystem of OptFlux repository model iVS941, a genome-scale metabolic model of Methanosarcina acetivorans C2A: 1 reaction and 1 gene.
The model file names no subsystems; reactions are grouped by the subsystem or pathway that their identifiers have in BiGG, VMH, KEGG or MetaCyc, so a group may be only a fragment of its pathway.

1. biotin [acetyl CoA carboxylase] ligase, EC 6.2.1.11, 6.3.4.10, 6.3.4.11
   ATP + Biotin + H → Biotinyl 5 AMP + Diphosphate  (cytosol)
   Genes: MA_RS03550

Subsystem: Biotin metabolism